One subsystem of iSF_1195, a genome-scale metabolic model of Shigella flexneri 2a str. 301: 217 reactions and 174 genes (part 2 of 2).

- 4 H+ + Uroporphyrinogen III => 4 CO2 + Coproporphyrinogen III in the cytosol. Uroporphyrinogen decarboxylase (uroporphyrinogen III) (EC 4.1.1.37), encoded by hemE [SF4069].
- Coproporphyrinogen III + 2 H+ + O2 => 2 CO2 + 2 H2O + Protoporphyrinogen IX in the cytosol. Coproporphyrinogen oxidase (O2 required) (EC 1.3.3.3), encoded by hemF [SF2489].
- 1.5 O2 + Protoporphyrinogen IX => 3 H2O + Protoporphyrin in the cytosol. Protoporphyrinogen oxidase (aerobic) (EC 1.3.3.4), encoded by hemG [SF3926].
- 3 Fumarate + Protoporphyrinogen IX => Protoporphyrin + 3 Succinate in the cytosol. Protoporphyrinogen oxidase (anaerobic) (EC 1.3.3.4), encoded by hemG [SF3926].
- 2 S-Adenosyl-L-methionine + Coproporphyrinogen III => 2 CO2 + 2 5'-Deoxyadenosine + 2 L-Methionine + Protoporphyrinogen IX in the cytosol. Oxygen Independent coproporphyrinogen-III oxidase (EC 1.3.98.3, 1.3.99.22), encoded by hemN [SF3937].
- L-Glutamate + 2-Oxo-3-hydroxy-4-phosphobutanoate <=> 2-Oxoglutarate + O-Phospho-4-hydroxy-L-threonine in the cytosol. O-Phospho-4-hydroxy-L-threonine:2-oxoglutarate aminotransferase (EC 2.6.1.52), encoded by serC [SF0902].
- 2-Oxoglutarate + H+ + Isochorismate => 2-succinyl-5-enolpyruvyl-6-hydroxy-3-cyclohexene-1-carboxylate + CO2 in the cytosol. 2-succinyl-5-enolpyruvyl-6-hydroxy-3-cyclohexene-1-carboxylate synthase (EC 2.2.1.9), encoded by menD [SF2343].
- 2-succinyl-5-enolpyruvyl-6-hydroxy-3-cyclohexene-1-carboxylate => 2-Succinyl-6-hydroxy-2,4-cyclohexadiene-1-carboxylate + Pyruvate in the cytosol. 2-succinyl-6-hydroxy-2,4-cyclohexadiene 1-carboxylate synthase (EC 4.2.99.20), encoded by yfbB [SF2342].
- 2-Succinyl-6-hydroxy-2,4-cyclohexadiene-1-carboxylate => H2O + O-Succinylbenzoate in the cytosol. O-succinylbenzoate-CoA synthase (EC 4.2.1.113), encoded by menC [SF2340].
- ATP + CoA + O-Succinylbenzoate => AMP + Diphosphate + O-Succinylbenzoyl-CoA in the cytosol. O-succinylbenzoate-CoA ligase (EC 6.2.1.26), encoded by menE [SF2339].
- H+ + O-Succinylbenzoyl-CoA => 1,4-dihydroxy-2-napthoyl-CoA + H2O in the cytosol. 1,4-dihydroxy-2-napthoyl-CoA synthase, encoded by menB [SF2341].
- 1,4-dihydroxy-2-napthoyl-CoA + H2O => CoA + 1,4-Dihydroxy-2-naphthoate + H+ in the cytosol. 1,4-dihydroxy-2-napthoyl-CoA thioesterase, encoded by ybgC [SF0561].
- O-Succinylbenzoyl-CoA => CoA + 1,4-Dihydroxy-2-naphthoate in the cytosol. Naphthoate synthase (EC 4.1.3.36), encoded by menB [SF2341].
- H2O + O-Phospho-4-hydroxy-L-threonine => 4-Hydroxy-L-threonine + Phosphate in the cytosol. 4-Hydroxy-L-threonine synthase (EC 4.2.3.1), encoded by thrC [SF0004].
- 4-Hydroxy-L-threonine + ATP => ADP + H+ + O-Phospho-4-hydroxy-L-threonine in the cytosol. 4-Hydroxy-L-threonine kinase (EC 2.7.1), encoded by thrB [SF0003].
- Apoprotein + CoA => Acyl carrier protein + H+ + Adenosine 3',5'-bisphosphate in the cytosol. Acyl-carrier protein synthase (EC 2.7.8.7), encoded by yhhU [SF3493] or acpS [SF2625].
- 5-amino-1-(5-phospho-D-ribosyl)imidazole + H2O + NAD+ => 4-Amino-2-methyl-5-phosphomethylpyrimidine + 2 Formate + 3 H+ + NADH in the cytosol. 4-amino-2-methyl-5-phosphomethylpyrimidine synthetase, encoded by thiC [SF4066].
- 4-Amino-2-methyl-5-phosphomethylpyrimidine + ATP => 2-Methyl-4-amino-5-hydroxymethylpyrimidine diphosphate + ADP in the cytosol. Phosphomethylpyrimidine kinase (EC 2.7.4.7), encoded by thiD [SF2165].
- 2-Methyl-4-amino-5-hydroxymethylpyrimidine diphosphate + H2O => 4-Amino-2-methyl-5-phosphomethylpyrimidine + H+ + Phosphate in the cytosol. 2-Methyl-4-amino-5-hydroxymethylpyrimidine diphosphatase, encoded by cof [SF0391] or SF1153.
- L-Aspartate + H+ => Beta-Alanine + CO2 in the cytosol. Aspartate 1-decarboxylase (EC 4.1.1.15, 4.1.1.11), encoded by panD [SF0128].
- Beta-Alanine + ATP + (R)-Pantoate => AMP + H+ + (R)-Pantothenate + Diphosphate in the cytosol. Pantothenate synthase (EC 6.3.2.1), encoded by panC [SF0130].
- ATP + (R)-Pantothenate => D-4'-Phosphopantothenate + ADP + H+ in the cytosol. Pantothenate kinase (EC 2.7.1.33), encoded by coaA [SF4052].
- D-4'-Phosphopantothenate + CTP + L-Cysteine => N-((R)-4-Phosphopantothenoyl)-L-cysteine + CMP + H+ + Diphosphate in the cytosol. Phosphopantothenate-cysteine ligase (EC 6.3.2.5), encoded by dfp [SF3678].
- N-((R)-4-Phosphopantothenoyl)-L-cysteine + H+ => CO2 + Pantetheine 4'-phosphate in the cytosol. Phosphopantothenoylcysteine decarboxylase (EC 4.1.1.36), encoded by dfp [SF3678].
- ATP + H+ + Pantetheine 4'-phosphate => Dephospho-CoA + Diphosphate in the cytosol. Pantetheine-phosphate adenylyltransferase (EC 2.7.7.3), encoded by coaD [SF3673].
- ATP + Dephospho-CoA => ADP + CoA + H+ in the cytosol. Dephospho-CoA kinase (EC 2.7.1.24), encoded by coaE [SF0100].
- ATP + Dephospho-CoA => 2'-(5''-triphosphoribosyl)-3'-dephospho-CoA + Adenine in the cytosol. Triphosphoribosyl-dephospho-CoA synthase (EC 2.4.2.52), encoded by citG.
- ATP + Cobinamide + H+ <=> Adenosyl cobinamide + Inorganic triphosphate in the cytosol. Cobinamide adenyltransferase (EC 2.5.1.17), encoded by btuR [SF1272].
- Adenosyl cobinamide + ATP => Adenosyl cobinamide phosphate + ADP + H+ in the cytosol. Adenosyl cobinamide kinase (EC 2.7.1.156), encoded by cobU [SF2061].
- Adenosyl cobinamide phosphate + GTP + H+ => Adenosine-GDP-cobinamide + Diphosphate in the cytosol. Adenosyl cobinamide phosphate guanyltransferase (EC 2.7.7.62), encoded by cobU [SF2061].
- Adenosine-GDP-cobinamide + N1-(alpha-D-ribosyl)-5,6-dimethylbenzimidazole => Adenosylcobalamin + GMP + H+ in the cytosol. Adenosylcobalamin 5'-phosphate synthase (EC 2.7.8.26), encoded by cobS [SF2060].
- ATP + Cob(I)alamin + H+ <=> Adenosylcobalamin + Inorganic triphosphate in the cytosol. Cob(I)alamin adenosyltransferase (EC 2.5.1.17), encoded by btuR [SF1272].
- N1-(5-Phospho-alpha-D-ribosyl)-5,6-dimethylbenzimidazole + Adenosine-GDP-cobinamide => Adenosylcobalamin-phosphate + GMP + H+ in the cytosol. Adenosylcobalamin phosphate synthase, encoded by cobS [SF2060].
- Adenosylcobalamin-phosphate [cytosol] + H2O [periplasm] => Adenosylcobalamin [cytosol] + Phosphate [periplasm]. Adenosylcobalamin phosphate phosphatase, encoded by phpB [SF0643].
- Chorismate => 4-Hydroxybenzoate + Pyruvate in the cytosol. Chorismate pyruvate lyase (EC 4.1.3.40), encoded by ubiC [SF4166].
- D-Ribulose 5-phosphate => 3,4-dihydroxy-2-butanone 4-phosphate + Formate + H+ in the cytosol. 3,4-Dihydroxy-2-butanone-4-phosphate synthase (EC 4.1.99.12), encoded by ribB [SF3081].
- 4-(1-D-Ribitylamino)-5-aminouracil + 3,4-dihydroxy-2-butanone 4-phosphate => 6,7-Dimethyl-8-(1-D-ribityl)lumazine + 2 H2O + Phosphate in the cytosol. Riboflavin synthase (EC 2.5.1.9, 2.5.1.78), encoded by ribE [SF1690].
- 2 6,7-Dimethyl-8-(1-D-ribityl)lumazine => 4-(1-D-Ribitylamino)-5-aminouracil + Riboflavin in the cytosol. Riboflavin synthase (EC 2.5.1.9), encoded by ribH [SF0352].
- H+ + NADPH + Riboflavin => NADP+ + Reduced riboflavin in the cytosol. Flavin reductase (EC 1.5.1.41, 1.5.1.30), encoded by fre [SF3920] or (cysI [SF2779] and cysJ [SF2780]).
- H+ + NADH + Riboflavin => NAD+ + Reduced riboflavin in the cytosol. Flavin reductase (NAD) (EC 1.5.1.41, 1.5.1.36), encoded by fre [SF3920].
- ATP + Riboflavin => ADP + FMN + H+ in the cytosol. Riboflavin kinase (EC 2.7.1.26), encoded by ribF [SF0021].
- ATP + FMN + H+ => FAD + Diphosphate in the cytosol. FMN adenylyltransferase (EC 2.7.7.2), encoded by ribF [SF0021].
- FMN + H+ + NADH => Reduced FMN + NAD+ in the cytosol. FMN reductase (EC 1.5.1.41, 1.5.1.42, 1.5.1.36, 1.5.1.39, 1.5.1.-), encoded by ycbP [SF0936] or fre [SF3920].
- FMN + H+ + NADPH => Reduced FMN + NADP+ in the cytosol. FMN reductase (EC 1.5.1.38, 1.5.1.39, 1.5.1.-), encoded by fre [SF3920] or ycbP [SF0936] or (cysI [SF2779] and cysJ [SF2780]).
- GTP + H2O => Cyclic pyranopterin monophosphate + Diphosphate in the cytosol. Cyclic pyranopterin monophosphate synthase (EC 4.1.99.18), encoded by moaA [SF0731] and moaC [SF0733].
- 2,3-dihydroxybenzoylserine + H2O => 2,3-Dihydroxybenzoate + L-Serine in the cytosol. 2,3-dihydroxybenzoylserine hydrolase, no gene assigned.
- 2,3-Dihydro-2,3-dihydroxybenzoate + NAD+ <=> 2,3-Dihydroxybenzoate + H+ + NADH in the cytosol. 2,3-dihydro-2,3-dihydroxybenzoate dehydrogenase (EC 1.3.1.28), encoded by entA [SF0510].
- 2,3-Dihydroxybenzoate + ATP + H+ => (2,3-Dihydroxybenzoyl)adenylate + Diphosphate in the cytosol. 2,3-dihydroxybenzoate adenylate synthase (EC 2.7.7.58), encoded by entE [SF0508].
- 3 (2,3-Dihydroxybenzoyl)adenylate + 3 L-seryl-AMP => 6 AMP + Enterochelin + 9 H+ in the cytosol. Enterochelin synthase, encoded by entD [SF0495].
- ATP + H+ + L-Serine <=> Diphosphate + L-seryl-AMP in the cytosol. (L-seryl)adenylate synthase, encoded by entF [SF0498].
- ATP + 1-deoxy-D-xylulose => ADP + 1-deoxy-D-xylulose 5-phosphate + H+ in the cytosol. 1-Deoxy-D-xylulose kinase (EC 2.7.1), encoded by xylB [SF3608].
- D-Erythrose 4-phosphate + H2O + NAD+ <=> 4-Phospho-D-erythronate + 2 H+ + NADH in the cytosol. Erythrose 4-phosphate dehydrogenase (EC 1.2.1.72), encoded by epd [SF2912] or gapA [SF1444].
- 4-Phospho-D-erythronate + NAD+ <=> H+ + NADH + 2-Oxo-3-hydroxy-4-phosphobutanoate in the cytosol. Erythronate 4-phosphate (4per) dehydrogenase (EC 1.1.1.290), encoded by pdxB [SF2396].
- FAD + H+ + NADH => FADH2 + NAD+ in the cytosol. FAD reductase (EC 1.5.1.37, 1.5.1.36, 1.5.1.45), encoded by fre [SF3920].
- FAD + H+ + NADPH => FADH2 + NADP+ in the cytosol. FAD reductase (EC 1.5.1.45, 1.5.1.30), encoded by cysI [SF2779] and cysJ [SF2780].
- ATP + GDP => AMP + H+ + Guanosine 3',5'-bis(diphosphate) in the cytosol. GDP diphosphokinase (EC 2.7.6.5), encoded by relA [SF2797] or spoT [SF3690].
- H2O + Guanosine 3',5'-bis(diphosphate) => GDP + Diphosphate in the cytosol. Guanosine-3',5'-bis(diphosphate) 3'-diphosphatase (EC 3.1.7.2), encoded by spoT [SF3690].
- Reduced glutathione + H2O => Cys Gly + L-Glutamate in the periplasm. Glutathione hydralase (periplasmic) (EC 3.4.19.13), encoded by ggt [SF3464].
- GTP + H2O => 2-Amino-4-hydroxy-6-(erythro-1,2,3-trihydroxypropyl)dihydropteridine triphosphate + Formate + H+ in the cytosol. GTP cyclohydrolase I (EC 3.5.4.16), encoded by folE [SF2238].
- 2-Amino-4-hydroxy-6-(erythro-1,2,3-trihydroxypropyl)dihydropteridine triphosphate + H2O => Acetaldehyde + 6-carboxy-5,6,7,8-tetrahydropterin + H+ + Inorganic triphosphate in the cytosol. 6-carboxy-5,6,7,8-tetrahydropterin synthase (EC 4.1.2.50), encoded by ygcM [SF2781].
- 6-carboxy-5,6,7,8-tetrahydropterin + H+ => 7-deaza-7-carboxyguanine + Ammonium in the cytosol. 7-deaza-7-carboxyguanine synthase (EC 4.3.99.3), no gene assigned.
- ATP + 7-deaza-7-carboxyguanine + Ammonium => ADP + H2O + H+ + Phosphate + 7-cyano-7-carbaguanine in the cytosol. 7-cyano-7-carbaguanine synthase (EC 6.3.4.20), encoded by ybaX [SF0389].
- 3 H+ + 2 NADPH + 7-cyano-7-carbaguanine => 2 NADP+ + 7-aminomethyl-7-deazaguanine in the cytosol. 7-cyano-7-deazaguanine reductase (EC 1.7.1.13), encoded by queF [SF2807].
- 2-Amino-4-hydroxy-6-(erythro-1,2,3-trihydroxypropyl)dihydropteridine triphosphate + H2O => Dihydroneopterin monophosphate + H+ + Diphosphate in the cytosol. Dihydroneopterin triphosphate pyrophosphatase (EC 3.6.1.67), encoded by mutT [SF0096] or ntpA [SF1875].
- Dihydroneopterin monophosphate + H2O => Dihydroneopterin + Phosphate in the cytosol. Dihydroneopterin monophosphate dephosphorylase (EC 3.6.1.-), no gene assigned.
- Dihydroneopterin <=> 6-hydroxymethyl dihydropterin + Glycolaldehyde in the cytosol. Dihydroneopterin aldolase reversible (EC 4.1.2.25), encoded by folB [SF3099].
- 6-hydroxymethyl dihydropterin + ATP => 6-hydroxymethyl-dihydropterin pyrophosphate + AMP + H+ in the cytosol. 6-hydroxymethyl-dihydropterin pyrophosphokinase (EC 2.7.6.3), encoded by folK [SF0134].
- Dihydroneopterin <=> Dihydromonapterin in the cytosol. Dihydroneopterin epimerase, encoded by folB [SF3099].
- Dihydromonapterin + H+ + NADPH => NADP+ + Tetrahydromonapterin in the cytosol. Dihydromonapterin reductase, encoded by ydgB [SF1627].
- 2-Amino-4-hydroxy-6-(erythro-1,2,3-trihydroxypropyl)dihydropteridine triphosphate <=> Dihydromonapterin-triphosphate in the cytosol. Dihydroneopterin triphosphate 2'-epimerase (EC 5.1.99.), encoded by folX [SF2379].
- GTP + 3 H2O => 2,5-Diamino-6-(ribosylamino)-4-(3H)-pyrimidinone 5'-phosphate + Formate + 2 H+ + Diphosphate in the cytosol. GTP cyclohydrolase II (25drapp) (EC 3.5.4.25), encoded by ribA [SF1281].
- 2,5-Diamino-6-(ribosylamino)-4-(3H)-pyrimidinone 5'-phosphate + H2O + H+ => 5-Amino-6-(5'-phosphoribosylamino)uracil + Ammonium in the cytosol. Diaminohydroxyphosphoribosylaminopryrimidine deaminase (25drapp) (EC 3.5.4.26), encoded by ribD [SF0351].
- 5-Amino-6-(5'-phosphoribosylamino)uracil + H+ + NADPH => 5-Amino-6-(5'-phosphoribitylamino)uracil + NADP+ in the cytosol. 5-amino-6-(5-phosphoribosylamino)uracil reductase (EC 1.1.1.193), encoded by ribD [SF0351].
- 5-Amino-6-(5'-phosphoribitylamino)uracil + H2O => 4-(1-D-Ribitylamino)-5-aminouracil + Phosphate in the cytosol. Pyrimidine phosphatase (EC 3.1.3.104, 3.1.3.-), no gene assigned.
- 4-Methyl-5-(2-hydroxyethyl)-thiazole + ATP => 4-Methyl-5-(2-phosphoethyl)-thiazole + ADP + H+ in the cytosol. Hydroxyethylthiazole kinase (EC 2.7.1.50), encoded by thiM [SF2166].
- ATP + GTP => AMP + Guanosine 3'-diphosphate 5'-triphosphate + H+ in the cytosol. GTP diphosphokinase (EC 2.7.6.5), encoded by relA [SF2797].
- Guanosine 3'-diphosphate 5'-triphosphate + H2O => GTP + Diphosphate in the cytosol. Guanosine 3'-diphosphate 5'-triphosphate 3'-diphosphatase (EC 3.1.7.2), encoded by spoT [SF3690].
- Guanosine 3'-diphosphate 5'-triphosphate + H2O => H+ + Phosphate + Guanosine 3',5'-bis(diphosphate) in the cytosol. Guanosine-5'-triphosphate,3'-diphosphate diphosphatase (EC 3.6.1.40, 3.6.1.11), encoded by gppA [SF3852].
- 4-Amino-5-hydroxymethyl-2-methylpyrimidine + ATP => 4-Amino-2-methyl-5-phosphomethylpyrimidine + ADP + H+ in the cytosol. Hydroxymethylpyrimidine kinase (ATP) (EC 2.7.1.49), encoded by thiD [SF2165] or pdxK [SF2473].
- Chorismate <=> Isochorismate in the cytosol. Isochorismate synthase (EC 5.4.4.2), encoded by menF [SF2344].
- H2O + Isochorismate => 2,3-Dihydro-2,3-dihydroxybenzoate + Pyruvate in the cytosol. Isochorismatase (EC 3.3.2.1), encoded by entB [SF0509].
- H+ + Octanoyl-ACP (n-C8:0ACP) => Acyl carrier protein + Octanoate (protein bound) in the cytosol. Lipoyl(octanoyl) transferase, encoded by lipB [SF0651].
- S-Adenosyl-L-methionine + Malonyl CoA => S-Adenosyl-L-homocysteine + Malonyl-CoA methyl ester in the cytosol. Malonyl-CoA methyltransferase, encoded by bioC [SF0727].
- H+ + Malonyl-[acyl-carrier protein] + Malonyl-CoA methyl ester => CO2 + CoA + 3-Oxo-glutaryl-[acyl-carrier protein] methyl ester in the cytosol. 3-Oxo-glutaryl-[ACP] methyl ester synthase, encoded by fabH [SF1095].
- H+ + NADPH + 3-Oxo-glutaryl-[acyl-carrier protein] methyl ester => 3-Hydroxyglutaryl-[acyl-carrier protein] methyl ester + NADP+ in the cytosol. 3-Oxo-glutaryl-[ACP] methyl ester reductase, encoded by fabG [SF1097].
- 3-Hydroxyglutaryl-[acyl-carrier protein] methyl ester => Enoylglutaryl-[acyl-carrier protein] methyl ester + H2O in the cytosol. 3-Oxo-glutaryl-[ACP] methyl ester dehydratase (EC 4.2.1.59), encoded by fabZ [SF0170].
- Enoylglutaryl-[acyl-carrier protein] methyl ester + H+ + NADPH => Glutaryl-[acyl-carrier protein] methyl ester + NADP+ in the cytosol. Enoylglutaryl-[ACP] methyl ester reductase (EC 1.3.1.10), encoded by fabI [SF1293].
- Glutaryl-[acyl-carrier protein] methyl ester + H+ + Malonyl-[acyl-carrier protein] => Acyl carrier protein + CO2 + 3-Oxo-pimeloyl-[acyl-carrier protein] methyl ester in the cytosol. 3-Oxo-pimeloyl-[ACP] methyl ester synthase, encoded by fabB [SF2399].
- H+ + NADPH + 3-Oxo-pimeloyl-[acyl-carrier protein] methyl ester => 3-Hydroxypimeloyl-[acyl-carrier protein] methyl ester + NADP+ in the cytosol. 3-Oxo-pimeloyl-[ACP] methyl ester reductase, encoded by fabG [SF1097].
- 3-Hydroxypimeloyl-[acyl-carrier protein] methyl ester => Enoylpimeloyl-[acyl-carrier protein] methyl ester + H2O in the cytosol. 3-Oxo-pimeloyl-[ACP] methyl ester dehydratase (EC 4.2.1.59), encoded by fabZ [SF0170].
- Enoylpimeloyl-[acyl-carrier protein] methyl ester + H+ + NADPH => NADP+ + Pimeloyl-[acyl-carrier protein] methyl ester in the cytosol. Enoylpimeloyl-[ACP] methyl ester reductase (EC 1.3.1.10), encoded by fabI [SF1293].
- H2O + Pimeloyl-[acyl-carrier protein] methyl ester => Methanol + Pimeloyl-[acyl-carrier protein] in the cytosol. Pimeloyl-[ACP] methyl ester esterase (EC 3.1.1.85), encoded by bioH [SF3435].
- 3-Methyl-2-oxobutanoate + H2O + 5,10-Methylenetetrahydrofolate => 2-Dehydropantoate + 5,6,7,8-Tetrahydrofolate in the cytosol. 3-methyl-2-oxobutanoate hydroxymethyltransferase (EC 2.1.2.11), encoded by panB [SF0131].
- 2-Dehydropantoate + H+ + NADPH => NADP+ + (R)-Pantoate in the cytosol. 2-dehydropantoate 2-reductase (EC 1.1.1.169), encoded by apbA [SF0362] or ilvC [SF3848].
- H2O + NAD+ => AMP + 2 H+ + NMN in the cytosol. NAD diphosphatase (EC 3.6.1.22, 3.6.1.9), encoded by nudC [SF4068] or ligA [SF2466].
- ATP + H+ + NMN => NAD+ + Diphosphate in the cytosol. Nicotinamide-nucleotide adenylyltransferase (EC 2.7.7.18, 2.7.7.1), encoded by nadR [SF4422] or nadD [SF0642].
- H2O + NMN => Ammonium + Nicotinate D-ribonucleotide in the cytosol. Nicotinamide-nucleotide amidase (EC 3.5.1.42), no gene assigned.
- 5,6-Dimethylbenzimidazole + Nicotinate D-ribonucleotide => N1-(5-Phospho-alpha-D-ribosyl)-5,6-dimethylbenzimidazole + H+ + Nicotinate in the cytosol. Nicotinate-nucleotide dimethylbenzimidazole phosphoribosyltransferase (EC 2.4.2.21), encoded by cobT [SF2059].
- N1-(5-Phospho-alpha-D-ribosyl)-5,6-dimethylbenzimidazole + H2O => Phosphate + N1-(alpha-D-ribosyl)-5,6-dimethylbenzimidazole in the cytosol. Alpha-ribazole 5-phosphate phosphatase (EC 3.1.3.73), encoded by phpB [SF0643].
- ATP + H2O + Nicotinate + 5-Phospho-alpha-D-ribose 1-diphosphate => ADP + Nicotinate D-ribonucleotide + Phosphate + Diphosphate in the cytosol. Nicotinic acid mononucleotide pyrophosphorylase (EC 6.3.4.21), encoded by pncB [SF0928].
- H2O + NMN => H+ + Nicotinamide + Alpha-D-Ribose 5-phosphate in the cytosol. NMN nucleosidase (EC 3.2.2.14), no gene assigned.
- H2O + Nicotinamide => Nicotinate + Ammonium in the cytosol. Nicotinamidase (EC 3.5.1.19), encoded by ydjB [SF1455].
- ATP + NAD+ => ADP + H+ + NADP+ in the cytosol. NAD kinase (EC 2.7.1.23), encoded by ppnK [SF2674].
- H2O + NAD+ => ADPribose + H+ + Nicotinamide in the cytosol. NAD nucleosidase (EC 3.5.1.-, 3.2.2.5, 3.2.2.6), no gene assigned.
- H2O + NADP+ => NAD+ + Phosphate in the cytosol. NADP phosphatase (EC 3.1.3.2, 3.1.3.-, 3.1.3.1), no gene assigned.
- ATP + Deamino-NAD+ + Ammonium => AMP + H+ + NAD+ + Diphosphate in the cytosol. NAD synthase (nh3) (EC 6.3.5.1, 6.3.1.5), encoded by nadE [SF1486].
- Dihydroxyacetone phosphate + Iminoaspartate => 2 H2O + Phosphate + Quinolinate in the cytosol. Quinolinate synthase (EC 2.5.1.72), encoded by nadA [SF0554].
- 2 H+ + 5-Phospho-alpha-D-ribose 1-diphosphate + Quinolinate => CO2 + Nicotinate D-ribonucleotide + Diphosphate in the cytosol. Nicotinate-nucleotide diphosphorylase (carboxylating) (EC 2.4.2.19), encoded by nadC [SF0106].
- ATP + Thiamin => ADP + H+ + Thiamin monophosphate in the cytosol. Thiamine kinase (EC 2.7.1.89), encoded by thiK [SF1110].
- S-Adenosyl-L-methionine + NADPH + L-Tyrosine => P-Cresol + 5'-Deoxyadenosine + Dehydroglycine + H+ + L-Methionine + NADP+ in the cytosol. Tyrosine lyase (EC 4.1.99.19), encoded by thiG [SF4063].
- D-biotin d-sulfoxide + H+ + NADH => Biotin + H2O + NAD+ in the cytosol. Biotin sulfoxide reductase, encoded by bisC [SF3585].
- H2O + NMN => Phosphate + N Ribosylnicotinamide in the extracellular space. Nmn hydrolysis (EC 3.1.3.5, 3.1.3.-), encoded by ygcM [SF2781].
- ATP + N Ribosylnicotinamide => ADP + H+ + NMN in the cytosol. Ribosylnicotinamide kinase (EC 2.7.1.22), encoded by nadR [SF4422].
- D-biotin d-sulfoxide + H+ + NADPH => Biotin + H2O + NADP+ in the cytosol. Biotin sulfoxide reductase (EC 1.-.-.-), encoded by bisC [SF3585].

Subsystem: Cofactor and Prosthetic Group Biosynthesis